A compound

[Properties]
  Formula: C20H26N2. C4H6O6
  Exact mass: 444.226
  Mol weight: 444.5207

Name of this compound: Dimetacrine tartrate
KEGG compound C12959
Also called: Dimetacrine bitartrate

[Cross-references]
  CAS: 3759-07-7
  PubChem: 583348
  ChEBI: 31497
  NIKKAJI: J383.170A
